Adenosylcobalamin biosynthesis in Escherichia coli O7:K1 (strain IAI39 / ExPEC)

Class: Cofactor biosynthesis

Sub-pathway: adenosylcobalamin from cob(II)yrinate a,c-diamide
Step 7 of 7: Adenosylcobinamide-GDP ribazoletransferase, gene cobS (ECIAI39_1055), UniProt B7NR82, EC 2.7.8.26
  alpha-ribazole + adenosylcob(III)inamide-GDP = adenosylcob(III)alamin + GMP + H(+) [RHEA:16049]
  alpha-ribazole 5'-phosphate + adenosylcob(III)inamide-GDP = adenosylcob(III)alamin 5'-phosphate + GMP + H(+) [RHEA:23560]
  Cofactors: Mg(2+)
  Location: Cell inner membrane; Multi-pass membrane protein
  Function: Joins adenosylcobinamide-GDP and alpha-ribazole to generate adenosylcobalamin (Ado-cobalamin). Also synthesizes adenosylcobalamin 5'-phosphate from adenosylcobinamide-GDP and alpha-ribazole 5'-phosphate.
  Evidence for the pathway: by sequence model

Sub-pathway: precorrin-2 from uroporphyrinogen III
Step 1 of 1: Siroheme synthase, gene cysG (ECIAI39_3852), UniProt B7NMD7, EC 2.1.1.107, 1.3.1.76, 4.99.1.4
  uroporphyrinogen III + 2 S-adenosyl-L-methionine = precorrin-2 + 2 S-adenosyl-L-homocysteine + H(+) [RHEA:32459]
  precorrin-2 + NAD(+) = sirohydrochlorin + NADH + 2 H(+) [RHEA:15613]
  siroheme + 2 H(+) = sirohydrochlorin + Fe(2+) [RHEA:24360]
  Function: Multifunctional enzyme that catalyzes the SAM-dependent methylations of uroporphyrinogen III at position C-2 and C-7 to form precorrin-2 via precorrin-1. Then it catalyzes the NAD-dependent ring dehydrogenation of precorrin-2 to yield sirohydrochlorin. Finally, it catalyzes the ferrochelation of sirohydrochlorin to yield siroheme.
  Evidence for the pathway: by sequence model

Sub-pathway: sirohydrochlorin from precorrin-2
Step 1 of 1: Siroheme synthase, gene cysG (ECIAI39_3852), UniProt B7NMD7, EC 2.1.1.107, 1.3.1.76, 4.99.1.4
  uroporphyrinogen III + 2 S-adenosyl-L-methionine = precorrin-2 + 2 S-adenosyl-L-homocysteine + H(+) [RHEA:32459]
  precorrin-2 + NAD(+) = sirohydrochlorin + NADH + 2 H(+) [RHEA:15613]
  siroheme + 2 H(+) = sirohydrochlorin + Fe(2+) [RHEA:24360]
  Function: Multifunctional enzyme that catalyzes the SAM-dependent methylations of uroporphyrinogen III at position C-2 and C-7 to form precorrin-2 via precorrin-1. Then it catalyzes the NAD-dependent ring dehydrogenation of precorrin-2 to yield sirohydrochlorin. Finally, it catalyzes the ferrochelation of sirohydrochlorin to yield siroheme.
  Evidence for the pathway: by sequence model
